LPS lipid A biosynthesis in Salmonella heidelberg (strain SL476)

Class: Bacterial outer membrane biogenesis

Member: Bifunctional protein GlmU, gene glmU (SeHA_C4193), UniProt B4TAW9, EC 2.7.7.23, 2.3.1.157
  alpha-D-glucosamine 1-phosphate + acetyl-CoA = N-acetyl-alpha-D-glucosamine 1-phosphate + CoA + H(+) [RHEA:13725]
  N-acetyl-alpha-D-glucosamine 1-phosphate + UTP + H(+) = UDP-N-acetyl-alpha-D-glucosamine + diphosphate [RHEA:13509]
  Cofactors: Mg(2+)
  Location: Cytoplasm
  Evidence for the pathway: by sequence model
